Possible Homo sapiens genes, matched automatically to the figure's text: ICAM1, ILK, CDC42

Caption: Schematic illustration of integrin-mediated signaling pathway that regulates actin polymerization, actin cytoskeleton remodeling, and microcluster formation. Binding of ICAM-1 to activated integrin receptors initiates outside-in signaling. The ligand binding leads to integrin aggregation and recruitment of scaffolding proteins such as integrin-linked kinase (ILK) to cytoplasmic tail of integrins (, ). ILK interacts with Particularly interesting Cys-His-rich protein (PINCH) and Parvin to form an ILK-PINCH-Parvin (IPP) complex that functions as a signaling platform for integrins (, ). This leads to activation of paxillin and proline-rich tyrosine kinase 2 (Pyk2) and the formation of Pyk2/Paxillin complexes (). The formation of these complexes is facilitated by the interaction with vinculin, talin, and multiple F-actin binding and regulating proteins. The latter regulate the Cdc42 pathway, which directly controls actin polymerization, cytoskeleton remodeling (), and formation and growth of micrtoclusters in distinct, multiple loci. It is also thought that vinculin plays an important role in linking de novo actin polymerization to integrin activation ().
Paper: Integrins Influence the Size and Dynamics of Signaling Microclusters in a Pyk2-dependent Manner. Maria Steblyanko, et al. J Biol Chem. 2015 May 8;290(19):11833-11842. PMC4424324, F7
Pathway figure: Integrin-mediated signaling pathway that regulates actin polymerization, actin cytoskeleton remodeling, and microcluster formation
